2-O-digalloyl-1,3,4,6-tetra-O-beta-D-galloylglucose (cpd25508) in ModelSEED biochemistry

formula C48H35O30, charge -1, mass 1092.0; SMILES O=C(OC[C@H]1O[C@@H](OC(=O)c2cc(O)c(O)c(O)c2)[C@H](OC(=O)c2cc(O)c(O)c(OC(=O)c3cc(O)c([O-])c(O)c3)c2)[C@@H](OC(=O)c2cc(O)c(O)c(O)c2)[C@@H]1OC(=O)c1cc(O)c(O)c(O)c1)c1cc(O)c(O)c(O)c1; InChIKey STYWZBSDQCXNQL-YHNAUUMRSA-M

MetaCyc CPD-8953

Formed in:
- beta-Glucogallin + Pentagalloyl-beta-D-glucose <=> beta-D-Glucose + 2-O-digalloyl-1,3,4,6-tetra-O-beta-D-galloylglucose (rxn25108, EC 2.3.1.-)
- beta-Glucogallin + Pentagalloyl-beta-D-glucose <=> D-Glucose + 2-O-digalloyl-1,3,4,6-tetra-O-beta-D-galloylglucose (rxn41457)
Consumed in:
- beta-Glucogallin + 2-O-digalloyl-1,3,4,6-tetra-O-beta-D-galloylglucose <=> beta-D-Glucose + 2,3-O-digalloyl-1,4,6-tri-O-beta-D-galloylglucose (rxn25109, EC 2.3.1.-)
- beta-Glucogallin + 2-O-digalloyl-1,3,4,6-tetra-O-beta-D-galloylglucose <=> beta-D-Glucose + 2,4-O-digalloyl-1,3,6-tri-O-beta-D-galloylglucose (rxn25110, EC 2.3.1.-)
- beta-Glucogallin + 2-O-digalloyl-1,3,4,6-tetra-O-beta-D-galloylglucose <=> D-Glucose + 2,4-O-digalloyl-1,3,6-tri-O-beta-D-galloylglucose (rxn44992)
- beta-Glucogallin + 2-O-digalloyl-1,3,4,6-tetra-O-beta-D-galloylglucose <=> D-Glucose + 2,3-O-digalloyl-1,4,6-tri-O-beta-D-galloylglucose (rxn47353)